Vesicle-associated Membrane Protein (VAMP) Superfamily (Transporter Classification Database)

These proteins are integral membrane proteins that are associated with intracellular vesicles in eukaryotes. They regulate lipid transport and homeostasis, membrane trafficking, neurotransmitter release, stabilization of presynaptic microtubules, and the unfolded protein response.
8.A.119 - The Potassium Channel Regulatory Protein Sup-10 (Sup-10) Family9.B.17 - The VAMP-associated protein (VAP) Family